Candidate Homo sapiens genes, from OCR of the figure and alias matching: GLI1, SUFU, SMO, GLI2, GLI3, APC, CTNNB1

Caption: Simplified view of canonical Notch, Hedgehog, and Wnt signaling pathway in cancer. The figure is widely discussed in the text.
Paper: The Role of Notch, Hedgehog, and Wnt Signaling Pathways in the Resistance of Tumors to Anticancer Therapies. Vivek Kumar, et al. Front Cell Dev Biol. 2021;9:650772. PMC8100510, F1
Pathway figure: Notch, Hedgehog, and Wnt Signaling Pathways in the Resistance of Tumors to Anticancer Therapies
